isopentyl alcohol
Mus musculus, Comparative Toxicogenomics Database, MeSH C029683

Interactions in context:
- [Ethanol co-treated with isopentyl alcohol] promotes the reaction [TLR4 results in increased susceptibility to Acetaminophen] (PMID 16439473)
- [Ethanol co-treated with isopentyl alcohol co-treated with Acetaminophen] results in increased expression of TNF protein (PMID 16439473)
